MNXR162287: Phosphatidic acid phosphatase(C16:0,C18:2)

Reaction: Diacylglycerol(plasmodium,C16:0,C18:2) + phosphate = Phosphatidic acid(plasmodium,C16:0,C18:2) + H2O
Not balanced or not checked.
Compounds:
- Diacylglycerol(plasmodium,C16:0,C18:2) (MNXM1092766; biggM:dag_pf_16_0_18_2)
- phosphate (MNXM9; chebi:43474), HO4P, charge -2, SMILES [H]OP(=O)([O-])[O-]
- Phosphatidic acid(plasmodium,C16:0,C18:2) (MNXM1093598; biggM:pa_pf_16_0_18_2)
- H2O (WATER; mnx:WATER), H2O, charge 0, SMILES [H]O[H]

The same reaction in each source database:
- BiGG PPAP_16_0_18_5 (Phosphatidic acid phosphatase(C16:0,C18:2)): Phosphate + Diacylglycerol(plasmodium,C16:0,C18:2) = H2O H2O + Phosphatidic acid(plasmodium,C16:0,C18:2)
